MNXR206497: reaction in the MetaNetX namespace

Reaction: PMF [side 1] + Fostamatinib (USAN) [side 1] = PMF [side 2] + Fostamatinib (USAN) [side 2]
Mass and charge balanced. Transport between compartments.
Compounds:
- PMF (MNXM01; mnx:PMF), H, charge 1, SMILES [H+]
- Fostamatinib (USAN) (MNXM53848; keggD:D09347), C23H26FN6O9P, charge 0, SMILES COC1=CC(NC2=NC=C(F)C(NC3=NC4=C(C=C3)OC(C)(C)C(=O)N4COP(=O)(O)O)=N2)=CC(OC)=C1OC

The same reaction in each source database:
- VMH R788t2: h [extracellular] + R788 (Fostamatinib) [extracellular] => h [cytosol] + R788 (Fostamatinib) [cytosol]
- VMH R788t2pp: h [periplasm] + R788 (Fostamatinib) [periplasm] => h [cytosol] + R788 (Fostamatinib) [cytosol]
